MNXR203073: 2-(S-pantetheinyl)-carbapenam-3-carboxylate methyltransferase

Reaction: S-adenosyl-L-homocysteine (MNXM1102167) + 5'-deoxyadenosine (MNXM1103313) + (2R,3R,5S,6R)-6-(ethyl)-2-(S-pantetheinyl)-carbapenam-3-carboxylate (MNXM1411116) + A (MNXM35) + L-methionine (MNXM738804) = AH2 (MNXM1105763) + 2 S-adenosyl-L-methionine (MNXM1363767) + (2R,3R,5S,6R)-6-(methyl)-2-(S-pantetheinyl)-carbapenam-3-carboxylate (MNXM1411115)
Not balanced or not checked.
Compounds:
- S-adenosyl-L-homocysteine (MNXM1102167; chebi:57856), C14H20N6O5S, charge 0, SMILES NC1=NC=NC2=C1N=CN2[C@@H]1O[C@H](CSCC[C@H]([NH3+])C(=O)[O-])[C@@H](O)[C@H]1O
- 5'-deoxyadenosine (MNXM1103313; chebi:17319), C10H13N5O3, charge 0, SMILES C[C@H]1O[C@@H](N2C=NC3=C2N=CN=C3N)[C@H](O)[C@@H]1O
- (2R,3R,5S,6R)-6-(ethyl)-2-(S-pantetheinyl)-carbapenam-3-carboxylate (MNXM1411116; chebi:230522), C20H32N3O7S, charge -1, SMILES CC[C@H]1C(=O)N2[C@H](C(=O)[O-])[C@H](SCCNC(=O)CCNC(=O)[C@H](O)C(C)(C)CO)C[C@@H]12
- A (MNXM35; chebi:13193), H4*, charge 0, SMILES [H][*]([H])([H])[H]
- L-methionine (MNXM738804; chebi:57844), C5H11NO2S, charge 0, SMILES CSCC[C@H]([NH3+])C(=O)[O-]
- AH2 (MNXM1105763; chebi:17499), H4*, charge 0, SMILES [H][*]([H])([H])[H]
- S-adenosyl-L-methionine (MNXM1363767; chebi:59789), C15H23N6O5S, charge 1, SMILES C[S+](CC[C@H]([NH3+])C(=O)[O-])C[C@H]1O[C@@H](N2C=NC3=C2N=CN=C3N)[C@H](O)[C@@H]1O
- (2R,3R,5S,6R)-6-(methyl)-2-(S-pantetheinyl)-carbapenam-3-carboxylate (MNXM1411115; chebi:230521), C19H30N3O7S, charge -1, SMILES C[C@H]1C(=O)N2[C@H](C(=O)[O-])[C@H](SCCNC(=O)CCNC(=O)[C@H](O)C(C)(C)CO)C[C@@H]12
EC numbers: 2.1.1.394 (2-(S-pantetheinyl)-carbapenam-3-carboxylate methyltransferase)

The same reaction in each source database:
- Rhea 79663: (2R,3R,5S,6R)-6-(methyl)-2-(S-pantetheinyl)-carbapenam-3-carboxylate + AH2 + 2 S-adenosyl-L-methionine = (2R,3R,5S,6R)-6-(ethyl)-2-(S-pantetheinyl)-carbapenam-3-carboxylate + 5'-deoxyadenosine + L-methionine + A + S-adenosyl-L-homocysteine + 2 H(+)
